Compound: Triglochinin
KEGG compound C08342
Also called: 2-Hexenedioic acid,4-(cyano(beta-D-glucopyranosyloxy)methylene)-, (E,Z)-

## Properties
  Formula: C14H17NO10
  Exact mass: 359.0852
  Mol weight: 359.28

## Classification
  Phytochemical compounds > Amino acid related compounds > Cyanogenic glucosides > Cyanogenic glucosides derived from thyrosine
  Glycosides > O-glycosides > Cyanogenic glycosides

## Cross-references
  CAS: 28876-11-1
  PubChem: 10540
  ChEBI: 9717
  KNApSAcK: C00001457
  NIKKAJI: J17.361D
